L-isoleucine biosynthesis in Mycobacterium avium (strain 104)

Class: Amino-acid biosynthesis

Sub-pathway: L-isoleucine from 2-oxobutanoate
Step 2 of 4: Ketol-acid reductoisomerase (NADP(+)), gene ilvC (MAV_3850), UniProt A0QJC6, EC 1.1.1.86
  (2R)-2,3-dihydroxy-3-methylbutanoate + NADP(+) = (2S)-2-acetolactate + NADPH + H(+) [RHEA:22068]
  (2R,3R)-2,3-dihydroxy-3-methylpentanoate + NADP(+) = (S)-2-ethyl-2-hydroxy-3-oxobutanoate + NADPH + H(+) [RHEA:13493]
  Cofactors: Mg(2+)
  Function: Involved in the biosynthesis of branched-chain amino acids (BCAA). Catalyzes an alkyl-migration followed by a ketol-acid reduction of (S)-2-acetolactate (S2AL) to yield (R)-2,3-dihydroxy-isovalerate. In the isomerase reaction, S2AL is rearranged via a Mg-dependent methyl migration to produce 3-hydroxy-3-methyl-2-ketobutyrate (HMKB). In the reductase reaction, this 2-ketoacid undergoes a metal-dependent reduction by NADPH to yield (R)-2,3-dihydroxy-isovalerate.
  Evidence for the pathway: by sequence model
Step 3 of 4: Dihydroxy-acid dehydratase, gene ilvD (MAV_4989), UniProt A0QMH2, EC 4.2.1.9
  (2R)-2,3-dihydroxy-3-methylbutanoate => 3-methyl-2-oxobutanoate + H2O [RHEA:24809]
  (2R,3R)-2,3-dihydroxy-3-methylpentanoate => (S)-3-methyl-2-oxopentanoate + H2O [RHEA:27694]
  Cofactors: [2Fe-2S] cluster, Mg(2+)
  Function: Functions in the biosynthesis of branched-chain amino acids. Catalyzes the dehydration of (2R,3R)-2,3-dihydroxy-3-methylpentanoate (2,3-dihydroxy-3-methylvalerate) into 2-oxo-3-methylpentanoate (2-oxo-3-methylvalerate) and of (2R)-2,3-dihydroxy-3-methylbutanoate (2,3-dihydroxyisovalerate) into 2-oxo-3-methylbutanoate (2-oxoisovalerate), the penultimate precursor to L-isoleucine and L-valine, respectively.
  Evidence for the pathway: by sequence model
